Reaction: CDP (MNXM1102191) + H(+) (MNXM1) + (R)-5-phosphomevalonate (MNXM738283) = CTP (MNXM1103718) + (R)-mevalonate (MNXM1105057)
Mass and charge balanced.

The same reaction in each source database:
- BiGG: CDP C9H12N3O11P2 + H+ + R  5 Phosphomevalonate C6H10O7P = CTP C9H12N3O14P3 + R  Mevalonate C6H11O4
- ModelSEED: CTP + Mevalonic acid = H+ + CDP + 5-phosphomevalonate

Names: Mevalonate kinase ctp; Mevalonate kinase; ERG12_2; mevalonate kinase (ctp); mevalonate kinase
EC numbers: 2.7.1.36 (mevalonate kinase)
Source identifiers: BiGG MEVK2, ModelSEED rxn09616
MetaNetX MNXR188389
